# The Nedd4-Family Interacting Protein-2 (Nedd4) Family (TC 8.A.30)

Transporter Classification Database family. Class 8: Accessory Factors Involved in Transport; subclass 8.A: Auxiliary transport proteins. Superfamily: Synaptotagmin Domain-containing (SynapD) Superfamily.

Epithelial Na+ absorption is regulated by Nedd4-2, an E3 ubiquitin-protein ligase that reduces expression of the epithelial Na+ channel ENaC at the cell surface. Nedd4-2 catalyzes ubiquitination of α-, β-, and γEnaC. Ubiquitination is disrupted by Liddle syndrome-associated mutations in ENaC or mutation of the catalytic HECT domain in Nedd4-2. The interaction between Nedd4-2 and ENaC is localized to the cell surface. First, Nedd4-2 bound to a population of ENaC at the cell surface. Second, Nedd4-2 catalyzed ubiquitination of cell surface ENaC. Third, Nedd4-2 selectively reduced ENaC expression at the cell surface but did not alter the quantity of immature ENaC in the biosynthetic pathway. Finally, Nedd4-2 induced degradation of the cell surface pool of ENaC (Zhou et al., 2007). Thus, Nedd4-2 binds to and ubiquitinates ENaC at the cell surface, which targets surface ENaC for degradation, and thus, reduces epithelial Na+ transport (Zhou, et al., 2007).

The carboxyl terminus of each ENaC subunit contains a PPXY motif in the C-terminus of either the α, β or γ-subunit of ENac, that is believed to be important for interaction with the WW domains of the ubiquitin-protein ligases, Nedd4 and Nedd4-2. Disruption of this interaction, as in Liddle's syndrome where mutations delete or alter the PPXY motif in the C-terminus of either the α, β or γ-subunit of ENac, has been shown to result in increased ENaC activity and arterial hypertension. N4WBP5A, a novel Nedd4/Nedd4-2-binding protein, is a potential regulator of ENaC. In Xenopus laevis oocytes N4WBP5A increased surface expression of ENaC by reducing the rate of ENaC retrieval. N4WBP5A prevents sodium feedback inhibition of ENaC, possibly by interfering with the Nedd4-2-mediated regulation of ENaC. As N4WBP5A binds Nedd4/Nedd4-2 via PPXY motif/WW domain interactions and appears to be associated with specific intracellular vesicles, N4WBP5A may function by regulating Nedd4/Nedd4-2 availability and trafficking. Because N4WBP5A is highly expressed in native renal collecting duct and other tissues that express ENaC, it may modulate ENaC function in vivo (Konstas et al., 2002).

Voltage-gated KCNQ2/3 and KCNQ3/5 K+ channels regulate neuronal excitability, and KCNQ2/3 and 3/5 channels are regulated by the ubiquitin ligase, Nedd4-2. The serum and glucocorticoid-induced kinase-1 (SGK-1) plays an important role in the regulation of epithelial ion transport. SGK-1 phosphorylation of Nedd4-2 decreases the ability of Nedd4-2 to ubiquitinate the epithelial sodium channel (ENaC) which increases the abundance of channel protein in the cell membrane. KCNQ channels expressed in Xenopus oocytes are up regulated by SGK-1 (Schuetz et al., 2008) whereas the kinase dead SGK-1 mutant had no effect. The cell surface levels of KCNQ2-HA/3 were also increased by SGK-1. Deletion of the KCNQ3 C terminal in the presence of SGK-1 did not affect the current amplitude of KCNQ2/3/5-mediated currents. Co-expression of Nedd4-2 and SGK-1 with either KCNQ2/3 or 3/5 did not significantly alter the current amplitudes. Only the Nedd4-2 mutant [S448A] exhibited a significant down-regulation of the KCNQ2/3/5 K(+) current amplitudes. Thus, SGK-1 regulates the activity of the ubiquitin ligase Nedd4-2 which regulates KCNQ channels (Schuetz et al., 2008).

Ubiquitination of proteins by the Nedd4 family of ubiquitin ligases is a significant mechanism in protein trafficking and degradation and provides for tight spatiotemporal regulation. Ubiquitination is gaining increasing recognition as a central mechanism underpinning the regulation of neuronal development and homeostasis in the brain (Donovan and Poronnik 2013). Ubiquitination signals not only orchestrate protein degradation events but also play roles in protein trafficking. The description of several novel Nedd4/4-2 targets in neurons is changing the way we conceptualize how neurons maintain normal function and how this is altered in disease.

The metal homeostasis protein (MHP) of Saccharomyces cerevisiae is probably a ubiquitin-protein ligase (by sequence similarity). Its defect can be complemented by the NRAMP1 heavy metal efflux pump (TC# 2.A.55.2.3) (Techau et al. 2007). Bsd2 may indirectly regulate protein trafficking between the endoplasmic reticulum, the plasma membrane and the endosomes. It may also mediate sensitivity to oxygen in intact yeast cells. Bsd2 has 321 amino acyl residues with three putative transmembrane α-helical spanners.